4,5-dicaffeoyl quinic acid
Homo sapiens, Comparative Toxicogenomics Database, MeSH C480201

4,5-dicaffeoyl quinic acid binds to protein:
- IGF1R (PMID 34338272)
